Organism: Schizosaccharomyces pombe
Source: Gene Ontology annotations (PomBase)

Activated targets (1):
- mcs6 (SPBC19F8.07), transcription factor TFIIH associated cyclin-dependent protein kinase Mcs6: target of transcription coactivator activity, direct assay, during or as part of positive regulation of transcription initiation by RNA polymerase II, PMID 10625684

Regulon: med6 regulon
Regulator gene: SPAC1002.15c, mediator complex subunit Med6
